# PtxS regulon

Organism: Klebsiella pneumoniae subsp. pneumoniae MGH 78578
Source: RegPrecise 3
Regulator type: Transcription factor
Regulation mode: repressor
Size: 4 genes in 1 operons
Method: comparative genomics reconstruction; positions are relative to the first gene's start codon

Regulated operons:
Operon kguE-kguK-kguT-kguD
  Site: TTATGGAACCGATACCATCT at -66 (score 6.9)
  kguE (KPN_03912): Epimerase KguE
  kguK (KPN_03913): 2-ketogluconate kinase (EC 2.7.1.13)
  kguT (KPN_03914): 2-ketogluconate transporter
  kguD (KPN_03915): 2-ketogluconate 6-phosphate reductase (EC 1.1.1.43)

Biological process: 2-ketogluconate utilization
Effector: 2-keto-D-gluconate
Regulator family: LacI
Regulator locus tag: KPN_03911
Regulog: PtxS - Enterobacteriales
